Transcription factor: Sry (sex determining region of Chr Y)
Species: Mus musculus
Database: TRRUST v2
Content: regulatory links found by sentence-based text mining and checked by hand

Targets reported both ways (1):
- Sox9 (SRY (sex determining region Y)-box 9): PMID 18454134, 19933217, 22294746, 15056615

Targets, direction not stated (1):
- Wt1 (WT1 transcription factor): PMID 16571910, 18244926
